Methionine Metabolism in Plasmodium knowlesi strain H
Subsystem of iAM_Pk459, a genome-scale metabolic model of Plasmodium knowlesi strain H. It holds 3 reactions and 3 genes.
The model file names no subsystems; reactions are grouped by the subsystem or pathway that their identifiers have in BiGG, VMH, KEGG or MetaCyc, so a group may be only a fragment of its pathway.

reaction | equation | compartment | EC | gene rule | PMID
AHCi: Adenosylhomocysteinase | S-Adenosyl-L-homocysteine + H2O → Adenosine + L-Homocysteine | cytosol | 3.3.1.1 | PKNH_1012000 | -
HCYSMT: Homocysteine S-methyltransferase | S-Adenosyl-L-methionine + L-Homocysteine → S-Adenosyl-L-homocysteine + H+ + L-Methionine | cytosol | 2.1.1.10 | PKNH_1453100 | -
METAT: Methionine adenosyltransferase | ATP + H2O + L-Methionine → S-Adenosyl-L-methionine + Phosphate + Diphosphate | cytosol | 2.5.1.6 | PKNH_0720200 | -

Genes: PKNH_1012000, PKNH_1453100, PKNH_0720200